Curated chemical-gene interactions, Comparative Toxicogenomics Database
Organism: organism not stated

The compound binds to protein:
- AR (PMID 25349334)

Interactions in context:
- the compound inhibits the reaction [Estradiol binds to ESR1 protein] (PMID 31289329)
- TYR protein modified form results in increased degradation of the compound (PMID 21125313)

Compound: bisphenol B (MeSH C492482)
